RPAIN (RPA interacting protein)
Signalling relations curated in SPIKE. Organism: Homo sapiens.

- Interacts with: CASP8 (IP) [PMID 12887920]; KRT1 (IP) [PMID 18067272]; HSPA5 [PMID 14743216]; NFKB1 (IP) [PMID 16291755]; FADD (IP) [PMID 19524513]; IKBKG (IP) [PMID 14653779]; TIMM50 [PMID 14743216]; RCN2 [PMID 14743216]; HSP90AB1 [PMID 14743216]; HSPA8 [PMID 14743216]; HSP90AA1 [PMID 14743216]; MPRIP (IP) [PMID 19524512]; TUBB [PMID 14743216]; DNAJA1 [PMID 14743216]; TNFRSF1A (IP) [PMID 19524513]; HSPA9 [PMID 14743216]; SLC25A5 [PMID 14743216]; TUBA3C [PMID 14743216]; TAP1 (Y2H) [PMID 7538908]; RPAIN [PMID 14743216]; RPAIN [PMID 14743216]; CCDC50 [PMID 18029035]; ACTG1 [PMID 14743216]